Compound: Trazodone
KEGG compound C07156

## Properties
- Formula: C19H22ClN5O
- Exact mass: 371.1513
- Mol weight: 371.86

## Comment
- Same as: D08626

## Cross-references
- CAS: 19794-93-5
- PubChem: 9365
- ChEBI: 9654
- NIKKAJI: J10.767K
